Pathway figure: Signal transduction mechanism and detection principle of the BWZ reporter assays
Paper: The Alzheimer’s disease risk factors apolipoprotein E and TREM2 are linked in a receptor signaling pathway. Charlotte Jendresen, et al. J Neuroinflammation. 2017;14:59. PMC5360024, F1
Text mining of the figure suggests these Homo sapiens genes: APOE, NFATC4, NFATC3, NFATC2, NFATC1, NFAT5, TREM2

Caption: Signal transduction mechanism and detection principle of the BWZ reporter assays. In the BWZ cells, TREM2 (shown in blue) is expressed in a single chimeric protein containing CD8 transmembrane domain (shown in green) and a CD3ζ domain (shown in purple and pink), with an extracellular FLAG-tag (shown in brown). When a TREM2 ligand, here ApoE, binds to TREM2 (a), the CD3ζ ITAM motifs (shown in purple) are phosphorylated (b), which leads to an intracellular signaling cascade resulting in an increased intracellular Ca2+ concentration. This induces the NFAT promoter, so that β-galactosidase is expressed from the lacZ gene (c). β-galactosidase is released from the cells using a lysis buffer containing saponin (d). The yellow β-galactosidase substrate, CPRG, is also present in the lysis buffer, and when cleaved by β-galactosidase, it forms a red product which is measured by absorbance (e)
